Candidate Homo sapiens genes, from OCR of the figure and alias matching: TNF, TNFRSF10A, TNFSF10, TNFRSF1A, FADD, IL4R

Caption: A simplified model of the differential effects of the doxorubicin–transferrin (DOX–Tf) conjugate on the pro-inflammatory response and induction of apoptosis via the extrinsic pathway. DOX–Tf conjugate stimulates the production of TNF-α and TRAIL ligand, the cell signaling proteins. They are also known as two major extrinsic mediators of apoptosis. Acute lymphoblastic cells and chronic myeloid malignancies have different isoreceptors for these cytokines. Binding of TRAIL or TNF-α to their receptors, results in death receptors aggregation (DR4, DR5) and Fas-associated death domain-containing protein (FADD). The death domain of FADD binds to an analogous domain of caspase-8 to form the death-inducing signaling complex (DISC). This process activates downstream caspases and leads to apoptosis. In parallel, in the presence of typical hallmarks of apoptosis, the DOX–Tf conjugate affects cellular genome and mediates the production of pro-inflammatory response. The transcription of IL-4 and IL-6 genes mediates the secretion of these cytokines to the extracellular matrix.
Paper: Transferrin-Bound Doxorubicin Enhances Apoptosis and DNA Damage through the Generation of Pro-Inflammatory Responses in Human Leukemia Cells. Monika Jedrzejczyk, et al. Int J Mol Sci. 2020 Dec;21(24):9390. PMC7764702, F7
Pathway figure: Simplified model of the differential effects of the doxorubicin–transferrin (DOX–Tf) conjugate on the pro-inflammatory response and induction of apoptosis via the extrinsic pathway
